MNXR151524: [ribulose-bisphosphate carboxylase]-lysine N-methyltransferase

Reaction: S-adenosyl-L-homocysteine (MNXM1102167) + [Ribulose-1,5-bisphosphate-carboxylase]-N6-methyl-L-lysine (MNXM741642) = (S)-S-adenosyl-L-methionine (MNXM1363766) + [Ribulose-1,5-bisphosphate-carboxylase]-lysine (MNXM729245)
Not balanced or not checked.
Compounds:
- S-adenosyl-L-homocysteine (MNXM1102167; chebi:57856), C14H20N6O5S, charge 0, SMILES NC1=NC=NC2=C1N=CN2[C@@H]1O[C@H](CSCC[C@H]([NH3+])C(=O)[O-])[C@@H](O)[C@H]1O
- [Ribulose-1,5-bisphosphate-carboxylase]-N6-methyl-L-lysine (MNXM741642; sabiorkM:8617)
- (S)-S-adenosyl-L-methionine (MNXM1363766; chebi:142094), C15H23N6O5S, charge 1, SMILES C[S@@+](CC[C@H]([NH3+])C(=O)[O-])C[C@H]1O[C@@H](N2C=NC3=C2N=CN=C3N)[C@H](O)[C@@H]1O
- [Ribulose-1,5-bisphosphate-carboxylase]-lysine (MNXM729245; sabiorkM:8616)
EC numbers: 2.1.1.127 ([ribulose-bisphosphate carboxylase]-lysine N-methyltransferase)

The same reaction in each source database:
- SABIO-RK 4796: S-Adenosyl-L-methionine + [Ribulose-1,5-bisphosphate-carboxylase]-lysine = S-Adenosyl-L-homocysteine + [Ribulose-1,5-bisphosphate-carboxylase]-N6-methyl-L-lysine
